Curated chemical-gene interactions, Comparative Toxicogenomics Database
Organism: Rattus norvegicus

The compound results in increased expression of protein:
- Hdac4 (PMID 27660204)

The compound results in decreased expression of protein:
- Snap25 (PMID 27693314)

Interactions in context:
- MC1568 inhibits the reaction [the compound results in increased cleavage of and results in increased activity of CASP3 protein] (PMID 27660204)
- the compound results in increased cleavage of and results in increased activity of CASP3 protein (PMID 27660204)
- MC1568 inhibits the reaction [the compound results in increased expression of HDAC4 protein] (PMID 27660204)

Effects on cell and tissue processes:
- MC1568 inhibits the reaction [[the compound results in increased cleavage of and results in increased activity of CASP3 protein] which results in increased activation of cysteine-type endopeptidase activity involved in apoptotic process], in Prefrontal Cortex, Neurons (PMID 27660204)
- [the compound results in increased cleavage of and results in increased activity of CASP3 protein] which results in increased activation of cysteine-type endopeptidase activity involved in apoptotic process, in Prefrontal Cortex, Neurons (PMID 27660204)
- MC1568 inhibits the reaction [[the compound results in increased expression of HDAC4 protein] which results in decreased histone H4 acetylation], in Prefrontal Cortex, Neurons (PMID 27660204)
- [the compound results in increased expression of HDAC4 protein] which results in decreased histone H4 acetylation, in Prefrontal Cortex, Neurons (PMID 27660204)

Compound: Thimerosal (MeSH D013849)
